Equation: D-allose(out) + ATP + H2O = D-allose(in) + ADP + phosphate + H(+)
Left side:
- D-allose [aldehydo-D-allose] (outside): CHEBI:40822; formula C6H12O6, charge 0; SMILES O=C[C@H](O)[C@H](O)[C@H](O)[C@H](O)CO
- ATP [ATP(4−)]: CHEBI:30616; formula C10H12N5O13P3, charge -4; SMILES Nc1ncnc2c1ncn2[C@@H]1O[C@H](COP(=O)([O-])OP(=O)([O-])OP(=O)([O-])[O-])[C@@H](O)[C@H]1O
- H2O [water]: CHEBI:15377; formula H2O, charge 0; SMILES O
Right side:
- D-allose [aldehydo-D-allose] (inside): CHEBI:40822; formula C6H12O6, charge 0; SMILES O=C[C@H](O)[C@H](O)[C@H](O)[C@H](O)CO
- ADP [ADP(3−)]: CHEBI:456216; formula C10H12N5O10P2, charge -3; SMILES Nc1ncnc2c1ncn2[C@@H]1O[C@H](COP(=O)([O-])OP(=O)([O-])[O-])[C@@H](O)[C@H]1O
- phosphate [hydrogenphosphate]: CHEBI:43474; formula HO4P, charge -2; SMILES O=P([O-])([O-])O
- H(+) [hydron]: CHEBI:15378; formula H, charge 1; SMILES [H+]
Reaction SMILES (left to right): [H]C(=O)[C@H](O)[C@H](O)[C@H](O)[C@H](O)CO.NC1=NC=NC2=C1N=CN2[C@@H]1O[C@H](COP(=O)([O-])OP(=O)([O-])OP(=O)([O-])[O-])[C@@H](O)[C@H]1O.[H]O[H]>>[H]C(=O)[C@H](O)[C@H](O)[C@H](O)[C@H](O)CO.NC1=NC=NC2=C1N=CN2[C@@H]1O[C@H](COP(=O)([O-])OP(=O)([O-])[O-])[C@@H](O)[C@H]1O.O=P([O-])([O-])O.[H+]
Status: approved, transport across a membrane, chemically balanced.

Enzymes curated in Swiss-Prot (1 proteins, 1 organisms):
- Escherichia coli (strain K12): alsA (P32721; curator inference; PMID:9401019)

Literature: PMID:9401019

Enzyme classification: EC 7.5.2.8, ABC-type D-allose transporter
Gene Ontology function: GO:0015615 ABC-type D-allose transporter activity
Cross-references: EcoCyc ABC-42-RXN; MetaCyc ABC-42-RXN
Rhea entry RHEA:29799.
